Curated chemical-gene interactions, Comparative Toxicogenomics Database
Organism: organism not stated

The compound results in increased expression of mRNA:
- CYP3A9 (PMID 16484501)

Effects on cell and tissue processes:
- [the compound co-treated with Arsenic Trioxide] results in decreased cell population proliferation, in Bone Marrow, Myeloid Cells, Cell Line, Tumor (PMID 15781666)

Compound: paricalcitol (MeSH C084656)
